(+)-Quercitol
KEGG compound C08258
Also called: d-Quercitol

Properties
- Formula: C6H12O5
- Exact mass: 164.0685
- Mol weight: 164.16

Cross-references
- CAS: 488-73-3
- PubChem: 10457
- ChEBI: 27371
- KNApSAcK: C00001170
- PDB-CCD: HQ8[PDBj]
- NIKKAJI: J40.045I
